SEC23B (Sec23 homolog B (S. cerevisiae))
Signalling relations curated in SPIKE. Organism: Homo sapiens.

Interacts with: IKBKE (Y2H) [PMID 17145710]; SEC24D (IP) [PMID 16189514]; SEC24C (IP) [PMID 16189514]